Pathway figure: Spotlight on NLRP3 Inflammasome: Role in Pathogenesis and Therapies of Atherosclerosis
Paper: Spotlight on NLRP3 Inflammasome: Role in Pathogenesis and Therapies of Atherosclerosis. Chunteng Jiang, et al. J Inflamm Res. 2021;14:7143-7172. PMC8711145, F2
Candidate Homo sapiens genes, from OCR of the figure and alias matching: NOD2, NLRP3, TNF, NEK7, CASR, GPRC6A, GSDMD, CMPK2, TXNIP, MAVS

Caption: Mechanism of activation of canonical NLRP3 inflammasome pathway (priming-signal 1 and activation-signal 2). Priming process (saffron yellow background) is triggered by pattern recognition receptors (PRR), such as TLR4 and NOD2, or cytokine receptors, such as IL-1R and TNFR, and then activate NF-κB, in turn contributing to the transcription and translation of NLRP3, pro-IL-1β and pro-IL-18. Activation process (light blue background) is boosted by pathogen-associated molecular patterns (PAMPs) or damage-associated molecular patterns (DAMPs), such as ATP, particulates and pore-forming toxins, which activate a number of upstream signaling events. These signaling events include ion fluxes, lysosomal leakage, reactive oxygen species (ROS) production, the release of oxidized mitochondrial DNA (mtDNA), and trans-Golgi disintegration. In addition, other specific events activate the NLRP3 inflammasome as well. For instance, RNA virus triggers the NLRP3 inflammasome activation via mitochondrial antiviral signaling protein (MAVS). The translocation of sterol regulatory element-binding proteins (SREBPs)-SREBP cleavage-activating proteins (SCAP) complex (SS complex) from endoplasmic reticulum to Golgi also can initiate NLRP3 inflammasome assembly. Likewise, phosphatidylinositol-4-phosphate (PtdIns4P) on dispersed trans-Golgi network can trigger NLRP3 inflammasome activation. The NLRP3 inflammasome activation leads to the cleavage of caspase-1, which in turn cleaves pro-IL-1β and pro-IL-18 as well as gasdermin D (GSDMD). The N-terminal cleaved GSDMD embeds into the membrane, forming pores and triggering cell swelling and lysis called pyroptosis.
